Curated chemical-gene interactions, Comparative Toxicogenomics Database (part 4 of 27)
Organism: Mus musculus

- [the compound deficiency co-treated with Choline deficiency co-treated with Folic Acid deficiency] results in decreased methylation of CANT1 gene (PMID 20938992)
- [the compound deficiency co-treated with Choline deficiency co-treated with Folic Acid deficiency] results in increased expression of CAPG mRNA (PMID 20938992)
- [the compound deficiency co-treated with Choline deficiency co-treated with Folic Acid deficiency] results in increased expression of CAPN6 mRNA (PMID 20938992)
- [the compound deficiency co-treated with Choline deficiency co-treated with Folic Acid deficiency] results in increased expression of CAPRIN2 mRNA (PMID 20938992)
- [the compound deficiency co-treated with Choline deficiency co-treated with Folic Acid deficiency] results in increased expression of CAPSL mRNA (PMID 20938992)
- [the compound deficiency co-treated with Choline deficiency co-treated with Folic Acid deficiency] results in increased methylation of CAPZB gene (PMID 20938992)
- [the compound deficiency co-treated with Choline deficiency co-treated with Folic Acid deficiency] results in decreased methylation of CAR10 gene (PMID 20938992)
- [the compound deficiency co-treated with Choline deficiency co-treated with Folic Acid deficiency] results in increased expression of CAR2 mRNA (PMID 20938992)
- [the compound deficiency co-treated with Choline deficiency co-treated with Folic Acid deficiency] results in increased methylation of CARD10 gene (PMID 20938992)
- [the compound deficiency co-treated with Choline deficiency co-treated with Folic Acid deficiency] results in decreased expression of CARHSP1 mRNA (PMID 20938992)
- Emodin inhibits the reaction [[the compound deficiency co-treated with Choline deficiency] results in increased cleavage of CASP1 protein] (PMID 37023836)
- [the compound deficiency co-treated with Choline deficiency] results in increased cleavage of CASP1 protein (PMID 37023836)
- rhein inhibits the reaction [[the compound deficiency co-treated with Choline deficiency] results in increased cleavage of CASP1 protein] (PMID 37023836)
- [the compound deficiency co-treated with Choline deficiency co-treated with Folic Acid deficiency] results in increased expression of CASP12 mRNA (PMID 20938992)
- [the compound deficiency co-treated with Choline deficiency co-treated with Folic Acid deficiency] results in decreased expression of CASP3 mRNA (PMID 20938992)
- [the compound deficiency co-treated with Choline deficiency] results in increased expression of CASP3 protein modified form (PMID 28100771)
- [the compound deficiency co-treated with Choline deficiency co-treated with Folic Acid deficiency] results in increased expression of CASP4 mRNA (PMID 20938992)
- [the compound deficiency co-treated with Choline deficiency co-treated with Folic Acid deficiency] results in decreased expression of CASP7 mRNA (PMID 20938992)
- [the compound deficiency co-treated with Choline deficiency co-treated with Folic Acid deficiency] results in decreased methylation of CASP7 gene (PMID 20938992)
- [the compound deficiency co-treated with Choline deficiency co-treated with Folic Acid deficiency] results in decreased methylation of CASP8 gene (PMID 20938992)
- [the compound deficiency co-treated with Choline deficiency co-treated with Folic Acid deficiency] results in increased expression of CASZ1 mRNA (PMID 20938992)
- [the compound deficiency co-treated with Choline deficiency co-treated with Folic Acid deficiency] results in increased methylation of CASZ1 gene (PMID 20938992)
- [Betaine co-treated with Choline co-treated with Folic Acid co-treated with the compound co-treated with Vitamin B 12 co-treated with Zinc Sulfate co-treated with Ethanol] results in increased activity of CAT protein (PMID 20118189)
- Bezafibrate inhibits the reaction [[Choline deficiency co-treated with the compound deficiency] results in decreased expression of CAT mRNA] (PMID 18513333)
- caryophyllene inhibits the reaction [[the compound deficiency co-treated with Choline deficiency] results in decreased expression of CAT mRNA] (PMID 29097836)
- [Choline deficiency co-treated with the compound deficiency] results in decreased expression of CAT mRNA (PMID 18513333)
- chrysin inhibits the reaction [[the compound deficiency co-treated with Choline deficiency] results in decreased activity of CAT protein] (PMID 32220030)
- [the compound deficiency co-treated with Choline deficiency] results in decreased activity of CAT protein (PMID 32220030)
- [the compound deficiency co-treated with Choline deficiency] results in decreased expression of CAT mRNA (PMID 29097836)
- [the compound deficiency co-treated with Choline deficiency co-treated with Folic Acid deficiency] results in increased expression of CAVIN1 mRNA (PMID 20938992)
- [the compound deficiency co-treated with Choline deficiency co-treated with Folic Acid deficiency] results in increased expression of CAVIN3 mRNA (PMID 20938992)
- [the compound deficiency co-treated with Choline deficiency co-treated with Folic Acid deficiency] results in decreased methylation of CBARP gene (PMID 20938992)
- [the compound deficiency co-treated with Choline deficiency co-treated with Folic Acid deficiency] results in decreased expression of CBFA2T2 mRNA (PMID 20938992)
- [the compound deficiency co-treated with Choline deficiency co-treated with Folic Acid deficiency] results in increased methylation of CBLN2 gene (PMID 20938992)
- [the compound deficiency co-treated with Choline deficiency co-treated with Folic Acid deficiency] results in increased expression of CBR2 mRNA (PMID 20938992)
- [the compound deficiency co-treated with Choline deficiency co-treated with Folic Acid deficiency] results in increased expression of CBR3 mRNA (PMID 20938992)
- [Choline deficiency co-treated with Folic Acid deficiency co-treated with the compound deficiency] results in decreased expression of CBS mRNA (PMID 29127188)
- [the compound deficiency co-treated with Choline deficiency co-treated with Folic Acid deficiency] results in increased methylation of CBX1 gene (PMID 20938992)
- [the compound deficiency co-treated with Choline deficiency co-treated with Folic Acid deficiency] results in increased expression of CBX6 mRNA (PMID 20938992)
- [the compound deficiency co-treated with Choline deficiency co-treated with Folic Acid deficiency] results in decreased methylation of and results in increased expression of CC2D1B (PMID 20938992)
- [the compound deficiency co-treated with Choline deficiency co-treated with Folic Acid deficiency] results in decreased methylation of CC2D1B gene (PMID 20938992)
- [the compound deficiency co-treated with Choline deficiency co-treated with Folic Acid deficiency] results in increased expression of CCDC103 mRNA (PMID 20938992)
- [the compound deficiency co-treated with Choline deficiency co-treated with Folic Acid deficiency] results in increased methylation of CCDC106 gene (PMID 20938992)
- [the compound deficiency co-treated with Choline deficiency co-treated with Folic Acid deficiency] results in increased methylation of CCDC107 gene (PMID 20938992)
- [the compound deficiency co-treated with Choline deficiency co-treated with Folic Acid deficiency] results in increased expression of CCDC116 mRNA (PMID 20938992)
- [the compound deficiency co-treated with Choline deficiency co-treated with Folic Acid deficiency] results in decreased expression of CCDC117 mRNA (PMID 20938992)
- [the compound deficiency co-treated with Choline deficiency co-treated with Folic Acid deficiency] results in increased expression of CCDC120 mRNA (PMID 20938992)
- [the compound deficiency co-treated with Choline deficiency co-treated with Folic Acid deficiency] results in decreased methylation of CCDC124 gene (PMID 20938992)
- [the compound deficiency co-treated with Choline deficiency co-treated with Folic Acid deficiency] results in increased expression of CCDC3 mRNA (PMID 20938992)
- [the compound deficiency co-treated with Choline deficiency co-treated with Folic Acid deficiency] results in decreased methylation of CCDC44 gene (PMID 20938992)
- [the compound deficiency co-treated with Choline deficiency co-treated with Folic Acid deficiency] results in increased expression of CCDC68 mRNA (PMID 20938992)
- [the compound deficiency co-treated with Choline deficiency co-treated with Folic Acid deficiency] results in increased expression of CCDC80 mRNA (PMID 20938992)
- [the compound deficiency co-treated with Choline deficiency co-treated with Folic Acid deficiency] results in decreased methylation of CCDC85A gene (PMID 20938992)
- [the compound deficiency co-treated with Choline deficiency co-treated with Folic Acid deficiency] results in increased methylation of CCDC88B gene (PMID 20938992)
- [the compound deficiency co-treated with Choline deficiency co-treated with Folic Acid deficiency] results in decreased methylation of CCDC88C gene (PMID 20938992)
- [the compound deficiency co-treated with Choline deficiency co-treated with Folic Acid deficiency] results in increased methylation of CCDC9 gene (PMID 20938992)
- [the compound deficiency co-treated with Choline deficiency co-treated with Folic Acid deficiency] results in decreased methylation of CCDC90B gene (PMID 20938992)
- [the compound deficiency co-treated with Choline deficiency co-treated with Folic Acid deficiency] results in decreased expression of CCDC91 mRNA (PMID 20938992)
- [the compound deficiency co-treated with Choline deficiency co-treated with Folic Acid deficiency] results in increased expression of CCDC92 mRNA (PMID 20938992)
- [the compound deficiency co-treated with Choline deficiency co-treated with Folic Acid deficiency] results in increased methylation of CCDC96 gene (PMID 20938992)
- [3,4,5,3',4'-pentachlorobiphenyl co-treated with the compound deficiency co-treated with Choline deficiency] results in increased expression of CCL2 protein (PMID 28973532)
- 3,4,5,3',4'-pentachlorobiphenyl promotes the reaction [[the compound deficiency co-treated with Choline deficiency] results in increased expression of CCL2 mRNA] (PMID 28973532)
- alisol A 24-acetate inhibits the reaction [[Choline deficiency co-treated with the compound deficiency] results in increased expression of CCL2 mRNA] (PMID 29883724)
- alisol A 24-acetate inhibits the reaction [[Choline deficiency co-treated with the compound deficiency] results in increased expression of CCL2 protein] (PMID 29883724)
- alisol A 24-acetate inhibits the reaction [[the compound deficiency co-treated with Choline deficiency] results in increased expression of CCL2 mRNA] (PMID 27773935)
- alisol A 24-acetate inhibits the reaction [[the compound deficiency co-treated with Choline deficiency] results in increased expression of CCL2 protein] (PMID 27773935)
- Bezafibrate inhibits the reaction [[Choline deficiency co-treated with the compound deficiency] results in increased expression of CCL2 mRNA] (PMID 18513333)
- CCL2 protein inhibits the reaction [[the compound deficiency co-treated with Choline deficiency] results in increased expression of CCN2 mRNA] (PMID 20697377)
- CCL2 protein inhibits the reaction [[the compound deficiency co-treated with Choline deficiency] results in increased expression of COL1A1 mRNA] (PMID 20697377)
- Chenodeoxycholic Acid affects the reaction [alisol A 24-acetate inhibits the reaction [[Choline deficiency co-treated with the compound deficiency] results in increased expression of CCL2 mRNA]] (PMID 29883724)
- Chenodeoxycholic Acid inhibits the reaction [[the compound deficiency co-treated with Choline deficiency] results in increased expression of CCL2 mRNA] (PMID 27773935)
- [Choline deficiency co-treated with the compound deficiency] results in increased expression of CCL2 mRNA (PMID 18513333, 29883724)
- [Choline deficiency co-treated with the compound deficiency] results in increased expression of CCL2 protein (PMID 29883724)
- [the compound deficiency co-treated with Choline deficiency co-treated with Folic Acid deficiency] results in increased expression of CCL2 mRNA (PMID 20938992)
- [the compound deficiency co-treated with Choline deficiency] results in increased expression of CCL2 mRNA (PMID 23038002, 27773935, 28973532)
- [the compound deficiency co-treated with Choline deficiency] results in increased expression of CCL2 protein (PMID 27773935)
- Tamoxifen inhibits the reaction [[the compound deficiency co-treated with Choline deficiency] results in increased expression of CCL2 mRNA] (PMID 23038002)
- [the compound deficiency co-treated with Choline deficiency co-treated with Folic Acid deficiency] results in increased expression of CCL3 mRNA (PMID 20938992)
- [the compound deficiency co-treated with Choline deficiency co-treated with Folic Acid deficiency] results in increased expression of CCL4 mRNA (PMID 20938992)
- [the compound deficiency co-treated with Choline deficiency co-treated with Folic Acid deficiency] results in increased expression of CCL6 mRNA (PMID 20938992)
- [the compound deficiency co-treated with Choline deficiency co-treated with Folic Acid deficiency] results in increased expression of CCL7 mRNA (PMID 20938992)
- [the compound deficiency co-treated with Choline deficiency co-treated with Folic Acid deficiency] results in decreased methylation of CCN1 gene (PMID 20938992)
- [Dietary Fats co-treated with Choline deficiency co-treated with the compound deficiency] results in increased expression of CCN2 mRNA (PMID 18991162)
- [Dietary Fats co-treated with Choline deficiency co-treated with the compound deficiency] results in increased expression of CCN2 protein (PMID 18991162)
- [the compound deficiency co-treated with Choline deficiency co-treated with Folic Acid deficiency] results in decreased methylation of and results in increased expression of CCN2 (PMID 20938992)
- [the compound deficiency co-treated with Choline deficiency co-treated with Folic Acid deficiency] results in decreased methylation of CCN2 gene (PMID 20938992)
- [the compound deficiency co-treated with Choline deficiency co-treated with Folic Acid deficiency] results in increased expression of CCN2 mRNA (PMID 20938992)
- [the compound deficiency co-treated with Choline deficiency] results in increased expression of CCN2 mRNA (PMID 20697377, 22915297, 27984176)
- olaparib inhibits the reaction [[the compound deficiency co-treated with Choline deficiency] results in increased expression of CCN2 mRNA] (PMID 27984176)
- Quercetin inhibits the reaction [[the compound deficiency co-treated with Choline deficiency] results in increased expression of CCN2 mRNA] (PMID 22915297)
- Rosiglitazone inhibits the reaction [[Dietary Fats co-treated with Choline deficiency co-treated with the compound deficiency] results in increased expression of CCN2 mRNA] (PMID 18991162)
- Rosiglitazone inhibits the reaction [[Dietary Fats co-treated with Choline deficiency co-treated with the compound deficiency] results in increased expression of CCN2 protein] (PMID 18991162)
- [the compound deficiency co-treated with Choline deficiency co-treated with Folic Acid deficiency] results in increased expression of CCN5 mRNA (PMID 20938992)
- [the compound deficiency co-treated with Choline deficiency co-treated with Folic Acid deficiency] results in increased expression of CCNA2 mRNA (PMID 20938992)
- [the compound deficiency co-treated with Choline deficiency co-treated with Folic Acid deficiency] results in increased expression of CCNB1 mRNA (PMID 20938992)
- [the compound deficiency co-treated with Choline deficiency co-treated with Folic Acid deficiency] results in decreased methylation of CCNB2 gene (PMID 20938992)
- [the compound deficiency co-treated with Choline deficiency co-treated with Folic Acid deficiency] results in increased expression of CCND1 mRNA (PMID 20938992)
- [the compound deficiency co-treated with Choline deficiency co-treated with Folic Acid deficiency] results in increased expression of CCNJL mRNA (PMID 20938992)
- [the compound deficiency co-treated with Choline deficiency co-treated with Folic Acid deficiency] results in increased methylation of CCNL2 gene (PMID 20938992)
- [the compound deficiency co-treated with Choline deficiency co-treated with Folic Acid deficiency] results in increased methylation of CCNY gene (PMID 20938992)
- [the compound deficiency co-treated with Choline deficiency co-treated with Folic Acid deficiency] results in increased expression of CCR2 mRNA (PMID 20938992)
- [the compound deficiency co-treated with Choline deficiency co-treated with Folic Acid deficiency] results in increased expression of CCR7 mRNA (PMID 20938992)
- [the compound deficiency co-treated with Choline deficiency co-treated with Folic Acid deficiency] results in increased expression of CCR9 mRNA (PMID 20938992)
- [the compound deficiency co-treated with Choline deficiency co-treated with Folic Acid deficiency] results in increased expression of CCRL2 mRNA (PMID 20938992)
- [the compound deficiency co-treated with Choline deficiency co-treated with Folic Acid deficiency] results in decreased methylation of CCT7 gene (PMID 20938992)
- [the compound deficiency co-treated with Choline deficiency co-treated with Folic Acid deficiency] results in decreased methylation of CD109 gene (PMID 20938992)
- [Choline deficiency co-treated with Folic Acid deficiency co-treated with the compound deficiency] results in increased expression of CD14 mRNA (PMID 29127188)
- [the compound deficiency co-treated with Choline deficiency co-treated with Folic Acid deficiency] results in increased expression of CD14 mRNA (PMID 20938992)
- [the compound deficiency co-treated with Choline deficiency co-treated with Folic Acid deficiency] results in increased methylation of CD164 gene (PMID 20938992)
- [the compound deficiency co-treated with Choline deficiency co-treated with Folic Acid deficiency] results in increased expression of CD180 mRNA (PMID 20938992)
- [the compound deficiency co-treated with Choline deficiency co-treated with Folic Acid deficiency] results in increased expression of CD200R1 mRNA (PMID 20938992)
- [the compound deficiency co-treated with Choline deficiency co-treated with Folic Acid deficiency] results in increased expression of CD207 mRNA (PMID 20938992)
- [the compound deficiency co-treated with Choline deficiency co-treated with Folic Acid deficiency] results in increased expression of CD244 mRNA (PMID 20938992)
- [Choline deficiency co-treated with Folic Acid deficiency co-treated with the compound deficiency] results in increased expression of CD24A mRNA (PMID 29127188)
- [the compound deficiency co-treated with Choline deficiency co-treated with Folic Acid deficiency] results in increased expression of CD24A mRNA (PMID 20938992)
- [the compound deficiency co-treated with Choline deficiency co-treated with Folic Acid deficiency] results in increased methylation of CD2BP2 gene (PMID 20938992)
- [the compound deficiency co-treated with Choline deficiency co-treated with Folic Acid deficiency] results in increased expression of CD300A mRNA (PMID 20938992)
- [the compound deficiency co-treated with Choline deficiency co-treated with Folic Acid deficiency] results in increased expression of CD300C2 mRNA (PMID 20938992)
- [the compound deficiency co-treated with Choline deficiency co-treated with Folic Acid deficiency] results in increased expression of CD300LF mRNA (PMID 20938992)
- [the compound deficiency co-treated with Choline deficiency co-treated with Folic Acid deficiency] results in increased expression of CD34 mRNA (PMID 20938992)
- [3,4,5,3',4'-pentachlorobiphenyl co-treated with the compound deficiency co-treated with Choline deficiency] results in increased expression of CD36 mRNA (PMID 28973532)
- 3,4,5,3',4'-pentachlorobiphenyl inhibits the reaction [[the compound deficiency co-treated with Choline deficiency] results in increased expression of CD36 mRNA] (PMID 28163111)
- [Choline deficiency co-treated with Folic Acid deficiency co-treated with the compound deficiency] results in increased expression of CD36 mRNA (PMID 29127188)
- [Choline deficiency co-treated with the compound deficiency] results in increased expression of CD36 mRNA (PMID 20350562, 25178843)
- KEAP1 affects the reaction [[Choline deficiency co-treated with the compound deficiency] results in increased expression of CD36 mRNA] (PMID 20350562)
- [the compound deficiency co-treated with Choline deficiency co-treated with aroclor 1260] results in increased expression of CD36 mRNA (PMID 28163111)
- [the compound deficiency co-treated with Choline deficiency co-treated with Folic Acid deficiency] results in increased expression of CD36 mRNA (PMID 20938992, 22872676)
- [the compound deficiency co-treated with Choline deficiency] results in increased expression of CD36 mRNA (PMID 18952117, 25712622, 28163111)
- [the compound deficiency co-treated with Choline deficiency] results in increased expression of CD36 protein (PMID 25712622)
- NFE2L2 affects the reaction [[Choline deficiency co-treated with the compound deficiency] results in increased expression of CD36 mRNA] (PMID 20350562)
- Quercetin inhibits the reaction [[the compound deficiency co-treated with Choline deficiency] results in increased expression of CD36 mRNA] (PMID 25712622)
- Quercetin inhibits the reaction [[the compound deficiency co-treated with Choline deficiency] results in increased expression of CD36 protein] (PMID 25712622)
- [the compound deficiency co-treated with Choline deficiency co-treated with Folic Acid deficiency] results in increased expression of CD37 mRNA (PMID 20938992)
- [the compound deficiency co-treated with Choline deficiency co-treated with Folic Acid deficiency] results in increased methylation of CD37 gene (PMID 20938992)
- [the compound deficiency co-treated with Choline deficiency co-treated with Folic Acid deficiency] results in increased expression of CD40 mRNA (PMID 20938992)
- [the compound deficiency co-treated with Choline deficiency co-treated with Folic Acid deficiency] results in increased expression of CD44 mRNA (PMID 20938992)
- [the compound deficiency co-treated with Choline deficiency co-treated with Folic Acid deficiency] results in increased expression of CD48 mRNA (PMID 20938992)
- [the compound deficiency co-treated with Choline deficiency co-treated with Folic Acid deficiency] results in increased expression of CD52 mRNA (PMID 20938992)
- [the compound deficiency co-treated with Choline deficiency co-treated with Folic Acid deficiency] results in increased expression of CD53 mRNA (PMID 20938992)
- [the compound deficiency co-treated with Choline deficiency co-treated with Folic Acid deficiency] results in decreased expression of CD59B mRNA (PMID 20938992)
- [the compound deficiency co-treated with Choline deficiency co-treated with Folic Acid deficiency] results in increased expression of CD63 mRNA (PMID 20938992)
- [the compound deficiency co-treated with Choline deficiency co-treated with Dietary Fats] results in increased expression of CD68 mRNA (PMID 31678261)
- [the compound deficiency co-treated with Choline deficiency co-treated with Folic Acid deficiency] results in increased expression of CD68 mRNA (PMID 20938992)
- [the compound deficiency co-treated with Choline deficiency] results in increased expression of CD68 mRNA (PMID 20697377)
- Smoke affects the reaction [[the compound deficiency co-treated with Choline deficiency co-treated with Dietary Fats] results in increased expression of CD68 mRNA] (PMID 31678261)
- [the compound deficiency co-treated with Choline deficiency co-treated with Folic Acid deficiency] results in increased expression of CD83 mRNA (PMID 20938992)
- [the compound deficiency co-treated with Choline deficiency co-treated with Folic Acid deficiency] results in increased expression of CD84 mRNA (PMID 20938992)
- [the compound deficiency co-treated with Choline deficiency co-treated with Folic Acid deficiency] results in increased expression of CD9 mRNA (PMID 20938992)
- [the compound deficiency co-treated with Choline deficiency co-treated with Folic Acid deficiency] results in increased expression of CDA mRNA (PMID 20938992)
- [the compound deficiency co-treated with Choline deficiency co-treated with Folic Acid deficiency] results in decreased expression of CDADC1 mRNA (PMID 20938992)
- [the compound deficiency co-treated with Choline deficiency co-treated with Folic Acid deficiency] results in increased methylation of CDC20 gene (PMID 20938992)
- [the compound deficiency co-treated with Choline deficiency co-treated with Folic Acid deficiency] results in increased expression of CDC25B mRNA (PMID 20938992)
- [the compound deficiency co-treated with Choline deficiency co-treated with Folic Acid deficiency] results in increased expression of CDC25C mRNA (PMID 20938992)
- [the compound deficiency co-treated with Choline deficiency co-treated with Folic Acid deficiency] results in decreased methylation of CDC34 gene (PMID 20938992)
- [the compound deficiency co-treated with Choline deficiency co-treated with Folic Acid deficiency] results in increased expression of CDC42SE1 mRNA (PMID 20938992)
- [the compound deficiency co-treated with Choline deficiency co-treated with Folic Acid deficiency] results in decreased methylation of CDC6 gene (PMID 20938992)
- [the compound deficiency co-treated with Choline deficiency co-treated with Folic Acid deficiency] results in increased expression of CDCA2 mRNA (PMID 20938992)
- [the compound deficiency co-treated with Choline deficiency co-treated with Folic Acid deficiency] results in increased expression of CDCA5 mRNA (PMID 20938992)
- [the compound deficiency co-treated with Choline deficiency co-treated with Folic Acid deficiency] results in increased expression of CDCA8 mRNA (PMID 20938992)
- [the compound deficiency co-treated with Choline deficiency co-treated with Folic Acid deficiency] results in increased expression of CDH1 protein (PMID 20548288)
- [[the compound deficiency co-treated with Choline deficiency co-treated with Folic Acid deficiency] results in increased expression of MIR155 mRNA] which results in increased expression of CDH1 protein (PMID 20548288)
- [the compound deficiency co-treated with Choline deficiency co-treated with Folic Acid deficiency] results in increased methylation of CDH22 gene (PMID 20938992)
- [the compound deficiency co-treated with Choline deficiency co-treated with Folic Acid deficiency] results in increased methylation of CDH4 gene (PMID 20938992)
- [the compound deficiency co-treated with Choline deficiency co-treated with Folic Acid deficiency] results in increased methylation of CDH7 gene (PMID 20938992)
- [the compound deficiency co-treated with Choline deficiency co-treated with Folic Acid deficiency] results in increased methylation of CDH8 gene (PMID 20938992)
- [the compound co-treated with Choline co-treated with Folic Acid co-treated with Betaine co-treated with Vitamin B 12 co-treated with Zinc co-treated with Phenobarbital] results in increased expression of CDK1 mRNA (PMID 33549593)
- [the compound deficiency co-treated with Choline deficiency co-treated with Folic Acid deficiency] results in increased expression of CDK1 mRNA (PMID 20938992)
- [the compound deficiency co-treated with Choline deficiency co-treated with Folic Acid deficiency] results in increased expression of CDK14 mRNA (PMID 20938992)
- [the compound deficiency co-treated with Choline deficiency co-treated with Folic Acid deficiency] results in decreased methylation of CDK2 gene (PMID 20938992)
- [the compound deficiency co-treated with Choline deficiency co-treated with Folic Acid deficiency] results in decreased methylation of CDK20 gene (PMID 20938992)
- [the compound deficiency co-treated with Choline deficiency co-treated with Folic Acid deficiency] results in increased methylation of CDK6 gene (PMID 20938992)
- [the compound deficiency co-treated with Choline deficiency co-treated with Folic Acid deficiency] results in increased methylation of CDKAL1 gene (PMID 20938992)
- [the compound deficiency co-treated with Choline deficiency co-treated with Folic Acid deficiency] results in decreased methylation of CDKL2 gene (PMID 20938992)
- [the compound deficiency co-treated with Choline deficiency co-treated with Folic Acid deficiency] results in increased expression of CDKL3 mRNA (PMID 20938992)
- [Choline deficiency co-treated with Folic Acid deficiency co-treated with the compound deficiency] results in increased expression of CDKN1A mRNA (PMID 29127188)
- [the compound deficiency co-treated with Choline deficiency co-treated with Folic Acid deficiency] results in increased expression of CDKN1A mRNA (PMID 20938992)
- [the compound deficiency co-treated with Choline deficiency co-treated with Folic Acid deficiency] results in decreased methylation of CDKN1B gene (PMID 20938992)
- [the compound deficiency co-treated with Choline deficiency co-treated with Folic Acid deficiency] results in increased expression of CDKN1C mRNA (PMID 20938992)
- [the compound deficiency co-treated with Choline deficiency co-treated with Folic Acid deficiency] results in increased expression of CDKN2C mRNA (PMID 20938992)

Compound: Methionine (MeSH D008715)
